Tumour necrosis factor receptor 1 (TNFR1) signalling pathway
Tumour necrosis factor signalling in health and disease. Jonathan Holbrook, et al. F1000Res. 2019;8:F1000 Faculty Rev-111. PMC6352924, F2

In the binding of TNF to TNFR1, TNFR1 recruits the TNFR1-associated death domain (TRADD), which then binds to receptor-interacting serine/threonine-protein kinase 1 (RIPK1), TNFR-associated factor 2 or 5 (TRAF2/5), and cellular inhibitor of apoptosis protein 1 or 2 (cIAP1/2) to form complex I. cIAP1/2 and the linear ubiquitin chain assembly complex (LUBAC), consisting of HOIP, HOIL, and SHARPIN, add Met1-linked and Lys63-linked polyubiquitin chains, respectively, to RIPK1. This stabilises RIPK1, amplifying its signal. Lys63-linked chains on RIPK1 recruit the transforming growth factor-beta (TGFβ)-activated kinase 1 (TAK1) complex, consisting of TGFβ-activated kinase 1 and mitogen-activated protein kinase (MAPK)-binding protein 2 and 3 (TAB2 and 3) and TAK1. The TAK1 complex phosphorylates MAPK, Jun N-terminal kinase (JNK), and the IκB kinase (IKK) complex. This results in the translocation of transcription factors AP1 and nuclear factor-kappa B (NF-κB) into the nucleus, leading to the transcription of target genes. RIPK1 is deubiquitinated by cylindromatosis tumour suppressor protein deubiquitinase (CYLD), facilitating its dissociation from complex I to form complex IIb, consisting of RIPK1, RIPK3, FAS-associated death domain (FADD), caspase-8, and FLICE-like inhibitory protein long (cFLIP L). cFLIP L regulates both the apoptosis and the necrosis pathway, preventing caspase-8 activation to avert apoptosis. cFLIP L acts in complex with caspase-8 to cleave RIPK1 and RIPK3 to inhibit their aggregation and the activation of mixed lineage kinase domain-like protein (MLKL), which would result in necrosis. HOIL-1, heme-oxidised iron regulatory protein 2 ubiquitin ligase 1; HOIP, HOIL-1 interacting protein.

Text mining of the figure suggests these Homo sapiens genes: TNF, TAB2, TAB3, TRADD, TRAF2, TRAF5, RIPK1, CYLD, RIPK3, FADD, MLKL
Text mining of the figure suggests these Mus musculus genes: Tnf, Tab2, Tab3, Tradd, Traf2, Traf5, Ripk1, Cyld, Ripk3, Fadd, Mlkl, Apk
